Candidate Homo sapiens genes, from OCR of the figure and alias matching: EGF, MYD88, HDAC2, TG, MTOR

Caption: The possible mechanism used by A. paniculata in targeting lipid-mediated cancer pathways.
Paper: Mechanisms of Natural Extracts of Andrographis paniculata That Target Lipid-Dependent Cancer Pathways: A View from the Signaling Pathway. Ruth Naomi, et al. Int J Mol Sci. 2022 Jun;23(11):5972. PMC9181071, F1
Pathway figure: Natural Extracts of Andrographis paniculata That Target Lipid-Dependent Cancer Pathways: A View from the Signaling Pathway
